Organism: Mus musculus

Components:
1. Rsph3a (Radial spoke head protein 3 homolog A, UniProt Q3UFY4)
2. Cyb5d1 (Cytochrome b5 domain-containing protein 1, UniProt Q5NCY3)
3. Cfap206 (Cilia- and flagella-associated protein 206, UniProt Q6PE87)
4. Dnajb13 (DnaJ homolog subfamily B member 13, UniProt Q80Y75)
5. Iqub (IQ motif and ubiquitin-like domain-containing protein, UniProt Q8CDK3)
6. Rsph6a (Radial spoke head protein 6 homolog A, UniProt Q8CDR2), 2 copies
7. Rsph1 (Radial spoke head 1 homolog, UniProt Q8VIG3), 2 copies
8. Nme5 (Nucleoside diphosphate kinase 5, UniProt Q99MH5)
9. Dynll2 (Dynein light chain 2, cytoplasmic, UniProt Q9D0M5)
10. Rsph14 (Radial spoke head 14 homolog, UniProt Q9D3W1)
11. Dydc1 (DPY30 domain-containing protein 1, UniProt Q9D9T0)
12. Rsph9 (Radial spoke head protein 9 homolog, UniProt Q9D9V4), 2 copies
13. Rsph3b (Radial spoke head protein 3 homolog B, UniProt Q9DA80), 2 copies
14. Ropn1l (Ropporin-1-like protein, UniProt Q9EQ00)

Evidence: biological system reconstruction evidence based on inference from background scientific knowledge used in manual assertion (ECO:0005547)
References: PMID 33852348, PMID 36417862, PMID 34871179

Complex: Radial spoke complex, flagellar variant
Complex Portal accession: CPX-8162
Also called: RS1 complex

Mechanochemical signal transducer acting between the central pair of microtubules and dyneins in motile cilia and flagella to modulates the beat frequency, amplitude, and waveform of their movement. The majority of motile cilia and flagella are composed of an array of microtubules, typically arranged in in nine doublet pairs around the central pair (the 9+2 axoneme). Each 96-nm-long axonemal unit contains three radical spokes, RS1, RS2, and RS3 which each maintain a T-shaped morphology

Properties: The radial spoke (RS) is a T-shaped protein complex with a globular head pointing toward the central pair of microtubules and a stalk anchored on each A-tubule of the nine dynein arm-containing peripheral doublet microtubules. The head of the complex consists of Rsph1, Rsph3b, Rsph4a, and Rsph9 with Rsph4a and Rsph9 forming a compact body extending laterally with two long arms of twisted Rsph1 beta-sheets and potentially connecting dorsally via Rsph3b to the RS stalk. The two Rsph1 arms create the stretched-out configuration of the RS head complex and may enlarge the interaction of the RS with the apparatus of the central pair.

Gene Ontology: radial spoke (GO:0001534); 9+2 motile cilium (GO:0097729); cilium movement (GO:0003341); sperm flagellum (GO:0036126); flagellated sperm motility (GO:0030317)